Curated chemical-gene interactions, Comparative Toxicogenomics Database (part 2 of 6)
Organism: Ovis aries

- [[Biotin co-treated with Pantothenic Acid co-treated with INS protein co-treated with Dexamethasone co-treated with 1-Methyl-3-isobutylxanthine co-treated with the compound] results in increased susceptibility to bisphenol A] which results in decreased expression of CELSR2 mRNA (PMID 35504463)
- [[Biotin co-treated with Pantothenic Acid co-treated with INS protein co-treated with Dexamethasone co-treated with 1-Methyl-3-isobutylxanthine co-treated with the compound] results in increased susceptibility to bisphenol A] which results in decreased expression of CELSR3 mRNA (PMID 35504463)
- [[Biotin co-treated with Pantothenic Acid co-treated with INS protein co-treated with Dexamethasone co-treated with 1-Methyl-3-isobutylxanthine co-treated with the compound] results in increased susceptibility to bisphenol A] which results in decreased expression of CEP126 mRNA (PMID 35504463)
- [[Biotin co-treated with Pantothenic Acid co-treated with INS protein co-treated with Dexamethasone co-treated with 1-Methyl-3-isobutylxanthine co-treated with the compound] results in increased susceptibility to bisphenol A] which results in decreased expression of CEP85L mRNA (PMID 35504463)
- [[Biotin co-treated with Pantothenic Acid co-treated with INS protein co-treated with Dexamethasone co-treated with 1-Methyl-3-isobutylxanthine co-treated with the compound] results in increased susceptibility to bisphenol A] which results in increased expression of CFAP276 mRNA (PMID 35504463)
- [[Biotin co-treated with Pantothenic Acid co-treated with INS protein co-treated with Dexamethasone co-treated with 1-Methyl-3-isobutylxanthine co-treated with the compound] results in increased susceptibility to bisphenol A] which results in decreased expression of CHD7 mRNA (PMID 35504463)
- [[Biotin co-treated with Pantothenic Acid co-treated with INS protein co-treated with Dexamethasone co-treated with 1-Methyl-3-isobutylxanthine co-treated with the compound] results in increased susceptibility to bisphenol A] which results in decreased expression of CHI3L1 mRNA (PMID 35504463)
- [[Biotin co-treated with Pantothenic Acid co-treated with INS protein co-treated with Dexamethasone co-treated with 1-Methyl-3-isobutylxanthine co-treated with the compound] results in increased susceptibility to bisphenol A] which results in decreased expression of CHL1 mRNA (PMID 35504463)
- [[Biotin co-treated with Pantothenic Acid co-treated with INS protein co-treated with Dexamethasone co-treated with 1-Methyl-3-isobutylxanthine co-treated with the compound] results in increased susceptibility to bisphenol A] which results in decreased expression of CHN2 mRNA (PMID 35504463)
- [[Biotin co-treated with Pantothenic Acid co-treated with INS protein co-treated with Dexamethasone co-treated with 1-Methyl-3-isobutylxanthine co-treated with the compound] results in increased susceptibility to bisphenol A] which results in increased expression of CHPT1 mRNA (PMID 35504463)
- [[Biotin co-treated with Pantothenic Acid co-treated with INS protein co-treated with Dexamethasone co-treated with 1-Methyl-3-isobutylxanthine co-treated with the compound] results in increased susceptibility to bisphenol A] which results in increased expression of CHRDL1 mRNA (PMID 35504463)
- [[Biotin co-treated with Pantothenic Acid co-treated with INS protein co-treated with Dexamethasone co-treated with 1-Methyl-3-isobutylxanthine co-treated with the compound] results in increased susceptibility to bisphenol A] which results in increased expression of CHRNA5 mRNA (PMID 35504463)
- [[Biotin co-treated with Pantothenic Acid co-treated with INS protein co-treated with Dexamethasone co-treated with 1-Methyl-3-isobutylxanthine co-treated with the compound] results in increased susceptibility to bisphenol A] which results in decreased expression of CHST15 mRNA (PMID 35504463)
- [[Biotin co-treated with Pantothenic Acid co-treated with INS protein co-treated with Dexamethasone co-treated with 1-Methyl-3-isobutylxanthine co-treated with the compound] results in increased susceptibility to bisphenol A] which results in decreased expression of CIART mRNA (PMID 35504463)
- [[Biotin co-treated with Pantothenic Acid co-treated with INS protein co-treated with Dexamethasone co-treated with 1-Methyl-3-isobutylxanthine co-treated with the compound] results in increased susceptibility to bisphenol A] which results in decreased expression of CLMN mRNA (PMID 35504463)
- [[Biotin co-treated with Pantothenic Acid co-treated with INS protein co-treated with Dexamethasone co-treated with 1-Methyl-3-isobutylxanthine co-treated with the compound] results in increased susceptibility to bisphenol A] which results in decreased expression of CLOCK mRNA (PMID 35504463)
- [[Biotin co-treated with Pantothenic Acid co-treated with INS protein co-treated with Dexamethasone co-treated with 1-Methyl-3-isobutylxanthine co-treated with the compound] results in increased susceptibility to bisphenol A] which results in decreased expression of CNOT6L mRNA (PMID 35504463)
- [[Biotin co-treated with Pantothenic Acid co-treated with INS protein co-treated with Dexamethasone co-treated with 1-Methyl-3-isobutylxanthine co-treated with the compound] results in increased susceptibility to bisphenol A] which results in decreased expression of CNR1 mRNA (PMID 35504463)
- [[Biotin co-treated with Pantothenic Acid co-treated with INS protein co-treated with Dexamethasone co-treated with 1-Methyl-3-isobutylxanthine co-treated with the compound] results in increased susceptibility to bisphenol A] which results in decreased expression of COL11A1 mRNA (PMID 35504463)
- [[Biotin co-treated with Pantothenic Acid co-treated with INS protein co-treated with Dexamethasone co-treated with 1-Methyl-3-isobutylxanthine co-treated with the compound] results in increased susceptibility to bisphenol A] which results in decreased expression of COL12A1 mRNA (PMID 35504463)
- [[Biotin co-treated with Pantothenic Acid co-treated with INS protein co-treated with Dexamethasone co-treated with 1-Methyl-3-isobutylxanthine co-treated with the compound] results in increased susceptibility to bisphenol A] which results in decreased expression of COL18A1 mRNA (PMID 35504463)
- [[Biotin co-treated with Pantothenic Acid co-treated with INS protein co-treated with Dexamethasone co-treated with 1-Methyl-3-isobutylxanthine co-treated with the compound] results in increased susceptibility to bisphenol A] which results in decreased expression of COL27A1 mRNA (PMID 35504463)
- [[Biotin co-treated with Pantothenic Acid co-treated with INS protein co-treated with Dexamethasone co-treated with 1-Methyl-3-isobutylxanthine co-treated with the compound] results in increased susceptibility to bisphenol A] which results in decreased expression of COL4A1 mRNA (PMID 35504463)
- [[Biotin co-treated with Pantothenic Acid co-treated with INS protein co-treated with Dexamethasone co-treated with 1-Methyl-3-isobutylxanthine co-treated with the compound] results in increased susceptibility to bisphenol A] which results in decreased expression of COL4A2 mRNA (PMID 35504463)
- [[Biotin co-treated with Pantothenic Acid co-treated with INS protein co-treated with Dexamethasone co-treated with 1-Methyl-3-isobutylxanthine co-treated with the compound] results in increased susceptibility to bisphenol A] which results in decreased expression of COL4A4 mRNA (PMID 35504463)
- [[Biotin co-treated with Pantothenic Acid co-treated with INS protein co-treated with Dexamethasone co-treated with 1-Methyl-3-isobutylxanthine co-treated with the compound] results in increased susceptibility to bisphenol A] which results in decreased expression of COL4A6 mRNA (PMID 35504463)
- [[Biotin co-treated with Pantothenic Acid co-treated with INS protein co-treated with Dexamethasone co-treated with 1-Methyl-3-isobutylxanthine co-treated with the compound] results in increased susceptibility to bisphenol A] which results in decreased expression of COL7A1 mRNA (PMID 35504463)
- [[Biotin co-treated with Pantothenic Acid co-treated with INS protein co-treated with Dexamethasone co-treated with 1-Methyl-3-isobutylxanthine co-treated with the compound] results in increased susceptibility to bisphenol A] which results in increased expression of CORO2B mRNA (PMID 35504463)
- [[Biotin co-treated with Pantothenic Acid co-treated with INS protein co-treated with Dexamethasone co-treated with 1-Methyl-3-isobutylxanthine co-treated with the compound] results in increased susceptibility to bisphenol A] which results in decreased expression of COXFA4L2 mRNA (PMID 35504463)
- [[Biotin co-treated with Pantothenic Acid co-treated with INS protein co-treated with Dexamethasone co-treated with 1-Methyl-3-isobutylxanthine co-treated with the compound] results in increased susceptibility to bisphenol A] which results in decreased expression of CPQ mRNA (PMID 35504463)
- [[Biotin co-treated with Pantothenic Acid co-treated with INS protein co-treated with Dexamethasone co-treated with 1-Methyl-3-isobutylxanthine co-treated with the compound] results in increased susceptibility to bisphenol A] which results in decreased expression of CSNK1G1 mRNA (PMID 35504463)
- [[Biotin co-treated with Pantothenic Acid co-treated with INS protein co-treated with Dexamethasone co-treated with 1-Methyl-3-isobutylxanthine co-treated with the compound] results in increased susceptibility to bisphenol A] which results in decreased expression of CTDSPL mRNA (PMID 35504463)
- [[Biotin co-treated with Pantothenic Acid co-treated with INS protein co-treated with Dexamethasone co-treated with 1-Methyl-3-isobutylxanthine co-treated with the compound] results in increased susceptibility to bisphenol A] which results in decreased expression of CTHRC1 mRNA (PMID 35504463)
- [[Biotin co-treated with Pantothenic Acid co-treated with INS protein co-treated with Dexamethasone co-treated with 1-Methyl-3-isobutylxanthine co-treated with the compound] results in increased susceptibility to bisphenol A] which results in decreased expression of CTSS mRNA (PMID 35504463)
- [[Biotin co-treated with Pantothenic Acid co-treated with INS protein co-treated with Dexamethasone co-treated with 1-Methyl-3-isobutylxanthine co-treated with the compound] results in increased susceptibility to bisphenol A] which results in decreased expression of CUBN mRNA (PMID 35504463)
- [[Biotin co-treated with Pantothenic Acid co-treated with INS protein co-treated with Dexamethasone co-treated with 1-Methyl-3-isobutylxanthine co-treated with the compound] results in increased susceptibility to bisphenol A] which results in increased expression of CYB5A mRNA (PMID 35504463)
- [[Biotin co-treated with Pantothenic Acid co-treated with INS protein co-treated with Dexamethasone co-treated with 1-Methyl-3-isobutylxanthine co-treated with the compound] results in increased susceptibility to bisphenol A] which results in decreased expression of CYP24A1 mRNA (PMID 35504463)
- [[Biotin co-treated with Pantothenic Acid co-treated with INS protein co-treated with Dexamethasone co-treated with 1-Methyl-3-isobutylxanthine co-treated with the compound] results in increased susceptibility to bisphenol A] which results in decreased expression of DAB2IP mRNA (PMID 35504463)
- [[Biotin co-treated with Pantothenic Acid co-treated with INS protein co-treated with Dexamethasone co-treated with 1-Methyl-3-isobutylxanthine co-treated with the compound] results in increased susceptibility to bisphenol A] which results in decreased expression of DCC mRNA (PMID 35504463)
- [[Biotin co-treated with Pantothenic Acid co-treated with INS protein co-treated with Dexamethasone co-treated with 1-Methyl-3-isobutylxanthine co-treated with the compound] results in increased susceptibility to bisphenol A] which results in decreased expression of DDI2 mRNA (PMID 35504463)
- [[Biotin co-treated with Pantothenic Acid co-treated with INS protein co-treated with Dexamethasone co-treated with 1-Methyl-3-isobutylxanthine co-treated with the compound] results in increased susceptibility to bisphenol A] which results in decreased expression of DENND1B mRNA (PMID 35504463)
- [[Biotin co-treated with Pantothenic Acid co-treated with INS protein co-treated with Dexamethasone co-treated with 1-Methyl-3-isobutylxanthine co-treated with the compound] results in increased susceptibility to bisphenol A] which results in decreased expression of DENND1C mRNA (PMID 35504463)
- [[Biotin co-treated with Pantothenic Acid co-treated with INS protein co-treated with Dexamethasone co-treated with 1-Methyl-3-isobutylxanthine co-treated with the compound] results in increased susceptibility to bisphenol A] which results in decreased expression of DENND5B mRNA (PMID 35504463)
- [[Biotin co-treated with Pantothenic Acid co-treated with INS protein co-treated with Dexamethasone co-treated with 1-Methyl-3-isobutylxanthine co-treated with the compound] results in increased susceptibility to bisphenol A] which results in decreased expression of DGKE mRNA (PMID 35504463)
- [[Biotin co-treated with Pantothenic Acid co-treated with INS protein co-treated with Dexamethasone co-treated with 1-Methyl-3-isobutylxanthine co-treated with the compound] results in increased susceptibility to bisphenol A] which results in decreased expression of DGKH mRNA (PMID 35504463)
- [[Biotin co-treated with Pantothenic Acid co-treated with INS protein co-treated with Dexamethasone co-treated with 1-Methyl-3-isobutylxanthine co-treated with the compound] results in increased susceptibility to bisphenol A] which results in decreased expression of DKK3 mRNA (PMID 35504463)
- [[Biotin co-treated with Pantothenic Acid co-treated with INS protein co-treated with Dexamethasone co-treated with 1-Methyl-3-isobutylxanthine co-treated with the compound] results in increased susceptibility to bisphenol A] which results in decreased expression of DKKL1 mRNA (PMID 35504463)
- [[Biotin co-treated with Pantothenic Acid co-treated with INS protein co-treated with Dexamethasone co-treated with 1-Methyl-3-isobutylxanthine co-treated with the compound] results in increased susceptibility to bisphenol A] which results in decreased expression of DNAAF9 mRNA (PMID 35504463)
- [[Biotin co-treated with Pantothenic Acid co-treated with INS protein co-treated with Dexamethasone co-treated with 1-Methyl-3-isobutylxanthine co-treated with the compound] results in increased susceptibility to bisphenol A] which results in decreased expression of DNHD1 mRNA (PMID 35504463)
- [[Biotin co-treated with Pantothenic Acid co-treated with INS protein co-treated with Dexamethasone co-treated with 1-Methyl-3-isobutylxanthine co-treated with the compound] results in increased susceptibility to bisphenol A] which results in decreased expression of DOCK5 mRNA (PMID 35504463)
- [[Biotin co-treated with Pantothenic Acid co-treated with INS protein co-treated with Dexamethasone co-treated with 1-Methyl-3-isobutylxanthine co-treated with the compound] results in increased susceptibility to bisphenol A] which results in decreased expression of DOCK6 mRNA (PMID 35504463)
- [[Biotin co-treated with Pantothenic Acid co-treated with INS protein co-treated with Dexamethasone co-treated with 1-Methyl-3-isobutylxanthine co-treated with the compound] results in increased susceptibility to bisphenol A] which results in decreased expression of DOCK8 mRNA (PMID 35504463)
- [[Biotin co-treated with Pantothenic Acid co-treated with INS protein co-treated with Dexamethasone co-treated with 1-Methyl-3-isobutylxanthine co-treated with the compound] results in increased susceptibility to bisphenol A] which results in decreased expression of DOK4 mRNA (PMID 35504463)
- [[Biotin co-treated with Pantothenic Acid co-treated with INS protein co-treated with Dexamethasone co-treated with 1-Methyl-3-isobutylxanthine co-treated with the compound] results in increased susceptibility to bisphenol A] which results in decreased expression of DPYD mRNA (PMID 35504463)
- [[Biotin co-treated with Pantothenic Acid co-treated with INS protein co-treated with Dexamethasone co-treated with 1-Methyl-3-isobutylxanthine co-treated with the compound] results in increased susceptibility to bisphenol A] which results in decreased expression of DSG2 mRNA (PMID 35504463)
- [[Biotin co-treated with Pantothenic Acid co-treated with INS protein co-treated with Dexamethasone co-treated with 1-Methyl-3-isobutylxanthine co-treated with the compound] results in increased susceptibility to bisphenol A] which results in decreased expression of DUSP6 mRNA (PMID 35504463)
- [[Biotin co-treated with Pantothenic Acid co-treated with INS protein co-treated with Dexamethasone co-treated with 1-Methyl-3-isobutylxanthine co-treated with the compound] results in increased susceptibility to bisphenol A] which results in decreased expression of EBF2 mRNA (PMID 35504463)
- [[Biotin co-treated with Pantothenic Acid co-treated with INS protein co-treated with Dexamethasone co-treated with 1-Methyl-3-isobutylxanthine co-treated with the compound] results in increased susceptibility to bisphenol A] which results in decreased expression of ECE1 mRNA (PMID 35504463)
- [[Biotin co-treated with Pantothenic Acid co-treated with INS protein co-treated with Dexamethasone co-treated with 1-Methyl-3-isobutylxanthine co-treated with the compound] results in increased susceptibility to bisphenol A] which results in decreased expression of EFNA5 mRNA (PMID 35504463)
- [[Biotin co-treated with Pantothenic Acid co-treated with INS protein co-treated with Dexamethasone co-treated with 1-Methyl-3-isobutylxanthine co-treated with the compound] results in increased susceptibility to bisphenol A] which results in decreased expression of ELOVL6 mRNA (PMID 35504463)
- [[Biotin co-treated with Pantothenic Acid co-treated with INS protein co-treated with Dexamethasone co-treated with 1-Methyl-3-isobutylxanthine co-treated with the compound] results in increased susceptibility to bisphenol A] which results in decreased expression of ENDOD1 mRNA (PMID 35504463)
- [[Biotin co-treated with Pantothenic Acid co-treated with INS protein co-treated with Dexamethasone co-treated with 1-Methyl-3-isobutylxanthine co-treated with the compound] results in increased susceptibility to bisphenol A] which affects the expression of ENPP2 mRNA (PMID 35504463)
- [[Biotin co-treated with Pantothenic Acid co-treated with INS protein co-treated with Dexamethasone co-treated with 1-Methyl-3-isobutylxanthine co-treated with the compound] results in increased susceptibility to bisphenol A] which results in decreased expression of EPB41L1 mRNA (PMID 35504463)
- [[Biotin co-treated with Pantothenic Acid co-treated with INS protein co-treated with Dexamethasone co-treated with 1-Methyl-3-isobutylxanthine co-treated with the compound] results in increased susceptibility to bisphenol A] which results in decreased expression of EPB41L3 mRNA (PMID 35504463)
- [[Biotin co-treated with Pantothenic Acid co-treated with INS protein co-treated with Dexamethasone co-treated with 1-Methyl-3-isobutylxanthine co-treated with the compound] results in increased susceptibility to bisphenol A] which results in decreased expression of EPB41L4A mRNA (PMID 35504463)
- [[Biotin co-treated with Pantothenic Acid co-treated with INS protein co-treated with Dexamethasone co-treated with 1-Methyl-3-isobutylxanthine co-treated with the compound] results in increased susceptibility to bisphenol A] which results in decreased expression of EPB41L5 mRNA (PMID 35504463)
- [[Biotin co-treated with Pantothenic Acid co-treated with INS protein co-treated with Dexamethasone co-treated with 1-Methyl-3-isobutylxanthine co-treated with the compound] results in increased susceptibility to bisphenol A] which results in decreased expression of EPHA2 mRNA (PMID 35504463)
- [[Biotin co-treated with Pantothenic Acid co-treated with INS protein co-treated with Dexamethasone co-treated with 1-Methyl-3-isobutylxanthine co-treated with the compound] results in increased susceptibility to bisphenol A] which results in decreased expression of EPHB2 mRNA (PMID 35504463)
- [[Biotin co-treated with Pantothenic Acid co-treated with INS protein co-treated with Dexamethasone co-treated with 1-Methyl-3-isobutylxanthine co-treated with the compound] results in increased susceptibility to bisphenol A] which results in decreased expression of ERMP1 mRNA (PMID 35504463)
- [[Biotin co-treated with Pantothenic Acid co-treated with INS protein co-treated with Dexamethasone co-treated with 1-Methyl-3-isobutylxanthine co-treated with the compound] results in increased susceptibility to bisphenol A] which results in decreased expression of ERN1 mRNA (PMID 35504463)
- [[Biotin co-treated with Pantothenic Acid co-treated with INS protein co-treated with Dexamethasone co-treated with 1-Methyl-3-isobutylxanthine co-treated with the compound] results in increased susceptibility to bisphenol A] which results in decreased expression of ERO1A mRNA (PMID 35504463)
- [[Biotin co-treated with Pantothenic Acid co-treated with INS protein co-treated with Dexamethasone co-treated with 1-Methyl-3-isobutylxanthine co-treated with the compound] results in increased susceptibility to bisphenol A] which results in decreased expression of ERRFI1 mRNA (PMID 35504463)
- [[Biotin co-treated with Pantothenic Acid co-treated with INS protein co-treated with Dexamethasone co-treated with 1-Methyl-3-isobutylxanthine co-treated with the compound] results in increased susceptibility to bisphenol A] which results in increased expression of F2R mRNA (PMID 35504463)
- [[Biotin co-treated with Pantothenic Acid co-treated with INS protein co-treated with Dexamethasone co-treated with 1-Methyl-3-isobutylxanthine co-treated with the compound] results in increased susceptibility to bisphenol A] which results in increased expression of FABP4 mRNA (PMID 35504463)
- [[Biotin co-treated with Pantothenic Acid co-treated with INS protein co-treated with Dexamethasone co-treated with 1-Methyl-3-isobutylxanthine co-treated with the compound] results in increased susceptibility to bisphenol A] which results in decreased expression of FAM117B mRNA (PMID 35504463)
- [[Biotin co-treated with Pantothenic Acid co-treated with INS protein co-treated with Dexamethasone co-treated with 1-Methyl-3-isobutylxanthine co-treated with the compound] results in increased susceptibility to bisphenol A] which results in decreased expression of FAM184A mRNA (PMID 35504463)
- [[Biotin co-treated with Pantothenic Acid co-treated with INS protein co-treated with Dexamethasone co-treated with 1-Methyl-3-isobutylxanthine co-treated with the compound] results in increased susceptibility to bisphenol A] which results in decreased expression of FAM20A mRNA (PMID 35504463)
- [[Biotin co-treated with Pantothenic Acid co-treated with INS protein co-treated with Dexamethasone co-treated with 1-Methyl-3-isobutylxanthine co-treated with the compound] results in increased susceptibility to bisphenol A] which results in decreased expression of FARP1 mRNA (PMID 35504463)
- [[Biotin co-treated with Pantothenic Acid co-treated with INS protein co-treated with Dexamethasone co-treated with 1-Methyl-3-isobutylxanthine co-treated with the compound] results in increased susceptibility to bisphenol A] which results in decreased expression of FBN2 mRNA (PMID 35504463)
- [[Biotin co-treated with Pantothenic Acid co-treated with INS protein co-treated with Dexamethasone co-treated with 1-Methyl-3-isobutylxanthine co-treated with the compound] results in increased susceptibility to bisphenol A] which results in decreased expression of FGD3 mRNA (PMID 35504463)
- [[Biotin co-treated with Pantothenic Acid co-treated with INS protein co-treated with Dexamethasone co-treated with 1-Methyl-3-isobutylxanthine co-treated with the compound] results in increased susceptibility to bisphenol A] which results in decreased expression of FGF11 mRNA (PMID 35504463)
- [[Biotin co-treated with Pantothenic Acid co-treated with INS protein co-treated with Dexamethasone co-treated with 1-Methyl-3-isobutylxanthine co-treated with the compound] results in increased susceptibility to bisphenol A] which results in decreased expression of FGFR4 mRNA (PMID 35504463)
- [[Biotin co-treated with Pantothenic Acid co-treated with INS protein co-treated with Dexamethasone co-treated with 1-Methyl-3-isobutylxanthine co-treated with the compound] results in increased susceptibility to bisphenol A] which results in decreased expression of FIBIN mRNA (PMID 35504463)
- [[Biotin co-treated with Pantothenic Acid co-treated with INS protein co-treated with Dexamethasone co-treated with 1-Methyl-3-isobutylxanthine co-treated with the compound] results in increased susceptibility to bisphenol A] which results in decreased expression of FNDC1 mRNA (PMID 35504463)
- [[Biotin co-treated with Pantothenic Acid co-treated with INS protein co-treated with Dexamethasone co-treated with 1-Methyl-3-isobutylxanthine co-treated with the compound] results in increased susceptibility to bisphenol A] which results in decreased expression of FRAS1 mRNA (PMID 35504463)
- [[Biotin co-treated with Pantothenic Acid co-treated with INS protein co-treated with Dexamethasone co-treated with 1-Methyl-3-isobutylxanthine co-treated with the compound] results in increased susceptibility to bisphenol A] which results in decreased expression of FRMD4A mRNA (PMID 35504463)
- [[Biotin co-treated with Pantothenic Acid co-treated with INS protein co-treated with Dexamethasone co-treated with 1-Methyl-3-isobutylxanthine co-treated with the compound] results in increased susceptibility to bisphenol A] which results in decreased expression of FRY mRNA (PMID 35504463)
- [[Biotin co-treated with Pantothenic Acid co-treated with INS protein co-treated with Dexamethasone co-treated with 1-Methyl-3-isobutylxanthine co-treated with the compound] results in increased susceptibility to bisphenol A] which results in decreased expression of FZD6 mRNA (PMID 35504463)
- [[Biotin co-treated with Pantothenic Acid co-treated with INS protein co-treated with Dexamethasone co-treated with 1-Methyl-3-isobutylxanthine co-treated with the compound] results in increased susceptibility to bisphenol A] which results in decreased expression of GALNT10 mRNA (PMID 35504463)

Compound: Rosiglitazone (MeSH D000077154)
